Organism: Pseudomonas paraeruginosa PA7
EC: 2.4.2.52

## Function
Involved in the formation of 2-(5''-phosphoribosyl)-3'-dephosphocoenzyme-A, the prosthetic group of the acyl-carrier protein of the malonate decarboxylase.

## Reactions catalysed
Adenosine triphosphate + Hydrogen Ion + Dephospho-CoA => Adenine + 2'-(5-Triphosphoribosyl)-3'-dephospho-CoA

Enzyme or complex:  triphosphoribosyl-dephospho-CoA synthase (Probable 2-(5''-triphosphoribosyl)-3'-dephosphocoenzyme-A synthase, mdcB, UniProt A6UY04)